MNXR121281: reaction in the MetaNetX namespace

Reaction: a [DNA ligase]-N6-(5'-adenylyl)-L-lysine + a 3' phosphooligo-deoxyribonucleotide + 2 H(+) = a [DNA ligase]-L-lysine + a [DNA]-3'-(5'-diphosphoadenosine)
Mass and charge balanced.
Compounds:
- a [DNA ligase]-N6-(5'-adenylyl)-L-lysine (MNXM162645; metacycM:DNA-Ligase-L-lysine-adenylate), C16H23N7O7P*2, charge -1, SMILES [*]N[C@@H](CCCCNP(=O)([O-])OC[C@H]1O[C@@H](N2C=NC3=C(N)N=CN=C32)[C@H](O)[C@@H]1O)C([*])=O
- a 3' phosphooligo-deoxyribonucleotide (MNXM162915; metacycM:3-phosphooligo-deoxyribonucleotides), C5H7O9P2*2, charge -3, SMILES [*]OP(=O)([O-])OC[C@H]1O[C@@H]([*])C[C@@H]1OP(=O)([O-])[O-]
- H(+) (MNXM1; mnx:PROTON), H, charge 1, SMILES [H+]
- a [DNA ligase]-L-lysine (MNXM162742; metacycM:DNA-Ligase-L-lysine), C6H13N2O*2, charge 1, SMILES [*]N[C@@H](CCCC[NH3+])C([*])=O
- a [DNA]-3'-(5'-diphosphoadenosine) (MNXM164436; metacycM:DNA-with-3-prime-pp-5-prime-A-cap), C15H19N5O15P3*2, charge -3, SMILES [*]OP(=O)([O-])OC[C@H]1O[C@@H]([*])C[C@@H]1OP(=O)([O-])OP(=O)([O-])OC[C@H]1O[C@@H](N2C=NC3=C(N)N=CN=C32)[C@H](O)[C@@H]1O

The same reaction in each source database:
- MetaCyc RXN-17937: a [DNA ligase]-N6-(5'-adenylyl)-L-lysine + a [DNA]-nucleotide-3'-phosphate + 2 H+ => a [DNA]-3'-(5'-diphosphoadenosine) + a [DNA ligase]-L-lysine
